beryllium fluoride
Mus musculus, Comparative Toxicogenomics Database, MeSH C035982

Beryllium fluoride results in increased expression of protein:
- Creb1, Fos, Myc (PMID 11867686)

Beryllium fluoride results in increased phosphorylation of protein:
- Map2k1, Mapk3 (PMID 11867686)
